Histidine metabolism in Escherichia coli ATCC 8739
Subsystem of iEC1349_Crooks, a genome-scale metabolic model of Escherichia coli ATCC 8739. It holds 10 reactions and 9 genes.
The model file names no subsystems; reactions are grouped by the subsystem or pathway that their identifiers have in BiGG, VMH, KEGG or MetaCyc, so a group may be only a fragment of its pathway.

- ATP + Alpha-D-Ribose 5-phosphate ⇌ AMP + H+ + 5-Phospho-alpha-D-ribose 1-diphosphate in the cytosol. Phosphoribosylpyrophosphate synthetase (EC 2.7.6.1), encoded by ECOLC_RS12970.
- ATP + 5-Phospho-alpha-D-ribose 1-diphosphate → Diphosphate + 1-(5-Phosphoribosyl)-ATP in the cytosol. ATP phosphoribosyltransferase (EC 2.4.2.17), encoded by ECOLC_RS08675.
- H2O + 1-(5-Phosphoribosyl)-ATP → H+ + Diphosphate + 1-(5-Phosphoribosyl)-AMP in the cytosol. Phosphoribosyl-ATP pyrophosphatase (EC 3.6.1.31), encoded by ECOLC_RS08640.
- H2O + 1-(5-Phosphoribosyl)-AMP → 1-(5-Phosphoribosyl)-5-[(5-phosphoribosylamino)methylideneamino]imidazole-4-carboxamide in the cytosol. Phosphoribosyl-AMP cyclohydrolase (EC 3.5.4.19), encoded by ECOLC_RS08640.
- 1-(5-Phosphoribosyl)-5-[(5-phosphoribosylamino)methylideneamino]imidazole-4-carboxamide ⇌ 5-[(5-phospho-1-deoxyribulos-1-ylamino)methylideneamino]-1-(5-phosphoribosyl)imidazole-4-carboxamide in the cytosol. 1-(5-phosphoribosyl)-5-[(5-phosphoribosylamino)methylideneamino)imidazole-4-carboxamide isomerase (EC 5.3.1.16), encoded by ECOLC_RS08650.
- L-Glutamine + 5-[(5-phospho-1-deoxyribulos-1-ylamino)methylideneamino]-1-(5-phosphoribosyl)imidazole-4-carboxamide → 5-Amino-1-(5-Phospho-D-ribosyl)imidazole-4-carboxamide + D-erythro-1-(Imidazol-4-yl)glycerol 3-phosphate + L-Glutamate + H+ in the cytosol. Imidazole-glycerol-3-phosphate synthase (EC 4.1.3.-, 2.4.2.-), encoded by ECOLC_RS08655 and ECOLC_RS08645.
- D-erythro-1-(Imidazol-4-yl)glycerol 3-phosphate → H2O + 3-(Imidazol-4-yl)-2-oxopropyl phosphate in the cytosol. Imidazoleglycerol-phosphate dehydratase (EC 4.2.1.19), encoded by ECOLC_RS08660.
- L-Glutamate + 3-(Imidazol-4-yl)-2-oxopropyl phosphate → 2-Oxoglutarate + L-Histidinol phosphate in the cytosol. Histidinol-phosphate transaminase (EC 2.6.1.9), encoded by ECOLC_RS08665.
- H2O + L-Histidinol phosphate → L-Histidinol + Phosphate in the cytosol. Histidinol-phosphatase (EC 3.1.3.15), encoded by ECOLC_RS08660.
- H2O + L-Histidinol + 2 NAD+ → 3 H+ + L-Histidine + 2 NADH in the cytosol. Histidinol dehydrogenase (EC 1.1.1.23), encoded by ECOLC_RS08670.

Genes: ECOLC_RS08675, ECOLC_RS08660, ECOLC_RS08670, ECOLC_RS08665, ECOLC_RS08655, ECOLC_RS08645, ECOLC_RS08640, ECOLC_RS08650, ECOLC_RS12970